Organism: Staphylococcus aureus (strain MRSA252)

Sub-pathway: heme O from protoheme
Step 1 of 1: Protoheme IX farnesyltransferase, gene ctaB (SAR1090), UniProt Q6GHW9, EC 2.5.1.141
  heme b + (2E,6E)-farnesyl diphosphate + H2O = Fe(II)-heme o + diphosphate [RHEA:28070]
  Location: Cell membrane; Multi-pass membrane protein
  Evidence for the pathway: by sequence model

Pathway: heme O biosynthesis (porphyrin-containing compound metabolism) in Staphylococcus aureus (strain MRSA252).
